Network pathway: pathway enrichment analysis was performed
Systems Pharmacological Approach of Pulsatillae Radix on Treating Crohn's Disease. Su Yeon Suh, et al. Evid Based Complement Alternat Med. 2017;2017:4198035. PMC5474285, F5

Network pathway: pathway enrichment analysis was performed. 182 filtered target genes were mapped into the Crohn's disease pathway from the Kyoto Encyclopedia of Genes and Genomes (KEGG) to confirm the possible effect pathway of Pulsatillae Radix (PR) on Crohn's disease.

Automatic matches of the figure's words to Homo sapiens gene names (unchecked): TLR2, TLR4, NOD2, STAT3, APC
